Styrene degradation in Geobacillus icigianus
Subsystem of Kulyashov2020 - Genome-Scale Metabolic Model for Geobacillus icigianus (BioModels BIOMD0000001091), a genome-scale metabolic model of Geobacillus icigianus. It holds 5 reactions and 5 genes.
The model assigns no subsystems; reactions are grouped by the KEGG pathway of their KEGG reaction, so a group may be only a fragment of its pathway.

1. 2-phenylacetamide amidohydrolase, EC 3.5.1.4
   H2O + H+ + 2-Phenylacetamide <=> NH3 + PACT  (cytosol)
   Genes: EP10_00115

2. Phenylacetaldehyde:NAD+ oxidoreductase, EC 1.2.1.39, 1.2.1.5
   H2O + NAD + alpha-Tolualdehyde <=> H+ + NADH + PACT  (cytosol)
   Genes: EP10_12555

3. Acrylonitrile aminohydrolase, EC 3.5.5.7
   Vinyl cyanide + 2 H2O <=> Acrylate + NH3  (cytosol)
   Genes: KFX35347.1

4. (Z)-phenylacetaldehyde-oxime hydro-lyase, EC 4.99.1.7
   (Z)-Phenylacetaldehyde oxime <=> Benzyl cyanide + H2O  (cytosol)
   Genes: EP10_18865 and KFX30902.1

5. R05551, EC 3.5.1.4
   Acrylamide + H2O => Acrylate + NH3  (cytosol)
   Genes: EP10_00115

Genes: EP10_00115, KFX35347.1, EP10_18865, KFX30902.1, EP10_12555